Brassinin Promotes the Degradation of Tie2 and FGFR1 in Endothelial Cells and Inhibits Triple-Negative Breast Cancer Angiogenesis
Brassinin Promotes the Degradation of Tie2 and FGFR1 in Endothelial Cells and Inhibits Triple-Negative Breast Cancer Angiogenesis. Yuan Gu, et al. Cancers (Basel). 2022 Jul;14(14):3540. PMC9318525, F7

Schematic diagram representing the molecular mechanisms underlying the anti-angiogenic effects of brassinin. Brassinin stimulates the lysosomal degradation of Tie2 as well as the lysosomal and proteasomal degradation of FGFR1 in endothelial cells. This results in the down-regulation of the AKT and ERK pathway and, thus, the inhibition of angiogenesis.

Candidate Homo sapiens genes, from OCR of the figure and alias matching: ANGPT1, TM7SF2, TEK, PIK3CA, PIK3CB, PIK3CD, PIK3CG, PIK3R3, PIK3R4, PIK3R5, PIK3R6, PIK3R1, PIK3R2, AKT1, AKT2, AKT3, FGFR1, MAP2K7, MAP2K1, MAP2K2, EPHB2, MAPK1, MAPK3, FGF1, FGF2, FGF3, FGF4, FGF5, FGF6, FGF7, FGF8, FGF9, FGF10, FGF11, FGF12, FGF13, FGF14, FGF16, FGF17, FGF18, FGF19, FGF20, FGF21, FGF22, FGF23, PSMA1, PSMA2, PSMA3, PSMA4, PSMA5, PSMA6, PSMA7, PSMA8, PSMB1, PSMB10, PSMB2, PSMB3, PSMB4, PSMB5, PSMB6, PSMB7, PSMB8, PSMB9, PSMC1, PSMC2, PSMC3, PSMC4, PSMC5, PSMC6, PSMD1, PSMD10, PSMD11, PSMD12, PSMD13, PSMD14, PSMD2, PSMD3, PSMD4, PSMD5, PSMD6, PSMD7, PSMD8, PSMD9, PSME1, PSME2, PSME3, PSMF1, SEM1, USP5
